A drug

## Properties
- Formula: C7H8N4O2. C7H6O3. Ca
- Exact mass: 358.0590
- Mol weight: 358.36
- Component: Calcium salicylate, Theobromine, calcium salt

## Efficacy
- Stimulant (central)

## Pathways of the targets
- Purine metabolism (hsa00230)
- Calcium signaling pathway (hsa04020)
- cGMP-PKG signaling pathway (hsa04022)
- cAMP signaling pathway (hsa04024)

The drug described above: Theosalicin (JAN)
KEGG drug D09822
Also called: Theobromine calcium salicylate

## Classification
- Target-based classification of drugs > Enzymes > Hydrolases (EC3) > Phosphodiesterases > PDE

## Comment
- Xanthine derivative

## Cross-references
- CAS: 8065-51-8
- PubChem: 163312226
